Organism: Homo sapiens
Source: OmniPath curated transcription factor targets

Targets, with the resources that list them (1):
- NEUROD2 (neuronal differentiation 2): CollecTRI, GEREDB, SIGNOR; PMID 10814830, 14697366

Transcription factor: NEUROG1 (neurogenin 1)
